Class: catalytic receptor

Ligands:
- [125I]GDNF (rat) (non-selective; pKd 10.2-11.5; human; PMID 8657309, 9192898)

Target: GDNF family receptor α1
Family: GDNF Family Receptor (GFR)
Genes: human GFRA1; mouse Gfra1; rat Gfra1